PLEKHM2 (Homo sapiens): relations recorded in Comparative Toxicogenomics Database
Pathway Commons computed the links between genes from records about chemicals. Many just mean that two genes share a chemical or a treatment in the cited papers.

PLEKHM2 has its state changed by ABCC1 [PMID 12018890, 23052202, 26598702]; AQP9 [PMID 15336539, 16968895, 19100828, 23563754, 25953102, 26598702]; CSF3 [PMID 22940758, 26598702]; SLC2A1 [PMID 17064664, 26598702].
PLEKHM2 is affected by 2-methylcholine [PMID 21179406]; Arsenic Trioxide [PMID 26598702]; CGP 52608 [PMID 28238834]; FR900359 [PMID 37730182]; N(alpha)-methyl-L-tryptophan [PMID 31054353]; aristolochic acid A [PMID 33212167]; bisphenol A [PMID 29275510]; bortezomib [PMID 20977926]; butan-1-ol [PMID 29432896]; caffeine [PMID 35688186]; coumarin [PMID 35688186]; cyclosporin A [PMID 25562108, 27989131]; ethyl methanesulfonate [PMID 23649840]; methyl methanesulfonate [PMID 23649840]; ozone [PMID 35430440]; paracetamol [PMID 22230336, 33387578]; sunitinib [PMID 31533062]; tamoxifen [PMID 15604281]; temozolomide [PMID 31758290]; urethane [PMID 28818685]; valproic acid [PMID 25979313, 29154799]; vorinostat [PMID 27188386].
PLEKHM2 is in a complex with RORA.